RHEA:14801: phosphoglycerate kinase (part 1 of 3)

Enzyme classification: EC 2.7.2.3, phosphoglycerate kinase
Equation: (2R)-3-phosphoglycerate + ATP = (2R)-3-phospho-glyceroyl phosphate + ADP
Left side:
- (2R)-3-phosphoglycerate [3-phosphonato-D-glycerate(3−)]: CHEBI:58272; formula C3H4O7P, charge -3; SMILES O=C([O-])[C@H](O)COP(=O)([O-])[O-]
- ATP [ATP(4−)]: CHEBI:30616; formula C10H12N5O13P3, charge -4; SMILES Nc1ncnc2c1ncn2[C@@H]1O[C@H](COP(=O)([O-])OP(=O)([O-])OP(=O)([O-])[O-])[C@@H](O)[C@H]1O
Right side:
- (2R)-3-phospho-glyceroyl phosphate [3-phosphonato-D-glyceroyl phosphate(4−)]: CHEBI:57604; formula C3H4O10P2, charge -4; SMILES O=C(OP(=O)([O-])[O-])[C@H](O)COP(=O)([O-])[O-]
- ADP [ADP(3−)]: CHEBI:456216; formula C10H12N5O10P2, charge -3; SMILES Nc1ncnc2c1ncn2[C@@H]1O[C@H](COP(=O)([O-])OP(=O)([O-])[O-])[C@@H](O)[C@H]1O
Reaction SMILES (left to right): O=C([O-])[C@H](O)COP(=O)([O-])[O-].NC1=NC=NC2=C1N=CN2[C@@H]1O[C@H](COP(=O)([O-])OP(=O)([O-])OP(=O)([O-])[O-])[C@@H](O)[C@H]1O>>O=C(OP(=O)([O-])[O-])[C@H](O)COP(=O)([O-])[O-].NC1=NC=NC2=C1N=CN2[C@@H]1O[C@H](COP(=O)([O-])OP(=O)([O-])[O-])[C@@H](O)[C@H]1O
Status: approved, chemically balanced.
Gene Ontology function: GO:0004618 phosphoglycerate kinase activity
Cross-references: Reactome R-HSA-70486.7; M-CSA M0040; Reactome R-HSA-71850.7; EcoCyc PHOSGLYPHOS-RXN; MetaCyc PHOSGLYPHOS-RXN; KEGG R01512

Enzymes curated in Swiss-Prot (725 proteins, 704 organisms):
- Geobacillus stearothermophilus (Bacillus stearothermophilus): pgk, Phosphoglycerate kinase (P18912; experimental; PMID:1433299)
- Homo sapiens (Human): PGK1, Phosphoglycerate kinase 1 (P00558; physiological direction left-to-right and right-to-left; experimental; PMID:30323285, PMID:7391028); PGK2, Phosphoglycerate kinase 2 (P07205; physiological direction left-to-right and right-to-left; by similarity)
- Plasmodium falciparum (isolate 3D7): PGK, Phosphoglycerate kinase (P27362; experimental; PMID:15158737)
- Schistosoma mansoni (Blood fluke): PGK, Phosphoglycerate kinase (P41759; physiological direction right-to-left; experimental; PMID:7477104)
- Acaryochloris marina (strain MBIC 11017): pgk, Phosphoglycerate kinase (B0CD95; by sequence model)
- Acholeplasma laidlawii (strain PG-8A): pgk, Phosphoglycerate kinase (A9NHH8; by sequence model)
- Acidithiobacillus ferrooxidans (strain ATCC 23270 / DSM 14882 / CIP 104768 / NCIMB 8455) (Ferrobacillus ferrooxidans (strain ATCC 23270)): pgk, Phosphoglycerate kinase (B7JBC8; by sequence model)
- Acidithiobacillus ferrooxidans (strain ATCC 53993 / BNL-5-31) (Leptospirillum ferrooxidans (ATCC 53993)): pgk, Phosphoglycerate kinase (B5ERJ0; by sequence model)
- Acidobacterium capsulatum (strain ATCC 51196 / DSM 11244 / BCRC 80197 / JCM 7670 / NBRC 15755 / NCIMB 13165 / 161): pgk, Phosphoglycerate kinase (C1F1M9; by sequence model)
- Acidovorax ebreus (strain TPSY) (Diaphorobacter sp. (strain TPSY)): pgk, Phosphoglycerate kinase (B9MI90; by sequence model)
- Acidovorax sp. (strain JS42): pgk, Phosphoglycerate kinase (A1WD35; by sequence model)
- Acinetobacter baumannii (strain AB0057): pgk, Phosphoglycerate kinase (B7I501; by sequence model)
- Acinetobacter baumannii (strain AB307-0294): pgk, Phosphoglycerate kinase (B7H3N8; by sequence model)
- Acinetobacter baumannii (strain ACICU): pgk, Phosphoglycerate kinase (B2HZB6; by sequence model)
- Acinetobacter baumannii (strain ATCC 17978 / DSM 105126 / CIP 53.77 / LMG 1025 / NCDC KC755 / 5377): pgk, Phosphoglycerate kinase (A3M4X6; by sequence model)
- Acinetobacter baumannii (strain AYE): pgk, Phosphoglycerate kinase (B0VD03; by sequence model)
- Acinetobacter baumannii (strain SDF): pgk, Phosphoglycerate kinase (B0VMX3; by sequence model)
- Acinetobacter baylyi (strain ATCC 33305 / BD413 / ADP1): pgk, Phosphoglycerate kinase (Q6FB08; by sequence model)
- Actinobacillus pleuropneumoniae serotype 3 (strain JL03): pgk, Phosphoglycerate kinase (B0BQI3; by sequence model)
- Actinobacillus pleuropneumoniae serotype 5b (strain L20): pgk, Phosphoglycerate kinase (A3N1Q1; by sequence model)
- Actinobacillus pleuropneumoniae serotype 7 (strain AP76): pgk, Phosphoglycerate kinase (B3H222; by sequence model)
- Actinobacillus succinogenes (strain ATCC 55618 / DSM 22257 / CCUG 43843 / 130Z): pgk, Phosphoglycerate kinase (A6VLR3; by sequence model)
- Aeromonas hydrophila subsp. hydrophila (strain ATCC 7966 / DSM 30187 / BCRC 13018 / CCUG 14551 / JCM 1027 / KCTC 2358 / NCIMB 9240 / NCTC 8049): pgk, Phosphoglycerate kinase (A0KGD3; by sequence model)
- Aeromonas salmonicida (strain A449): pgk, Phosphoglycerate kinase (A4SRF1; by sequence model)
- Aeropyrum pernix (strain ATCC 700893 / DSM 11879 / JCM 9820 / NBRC 100138 / K1): pgk, Phosphoglycerate kinase (Q9YFS7)
- Agaricus bisporus (White button mushroom): pgkA, Phosphoglycerate kinase (O94123; by similarity)
- Agrobacterium fabrum (strain C58 / ATCC 33970) (Agrobacterium tumefaciens (strain C58)): pgk, Phosphoglycerate kinase (Q8U9I9; by sequence model)
- Akkermansia muciniphila (strain ATCC BAA-835 / DSM 22959 / JCM 33894 / BCRC 81048 / CCUG 64013 / CIP 107961 / Muc): pgk, Phosphoglycerate kinase (B2UKW8; by sequence model)
- Albidiferax ferrireducens (strain ATCC BAA-621 / DSM 15236 / T118) (Rhodoferax ferrireducens): pgk, Phosphoglycerate kinase (Q21S63; by sequence model)
- Alcanivorax borkumensis (strain ATCC 700651 / DSM 11573 / NCIMB 13689 / SK2): pgk, Phosphoglycerate kinase (Q0VL87; by sequence model)
- Aliarcobacter butzleri (strain RM4018) (Arcobacter butzleri): pgk, Phosphoglycerate kinase (A8EWM4; by sequence model)
- Aliivibrio fischeri (strain ATCC 700601 / ES114) (Vibrio fischeri): pgk, Phosphoglycerate kinase (Q5E7Q9; by sequence model)
- Aliivibrio fischeri (strain MJ11) (Vibrio fischeri): pgk, Phosphoglycerate kinase (B5F9T5; by sequence model)
- Aliivibrio salmonicida (strain LFI1238) (Vibrio salmonicida (strain LFI1238)): pgk, Phosphoglycerate kinase (B6EMW2; by sequence model)
- Alkalilimnicola ehrlichii (strain ATCC BAA-1101 / DSM 17681 / MLHE-1): pgk, Phosphoglycerate kinase (Q0A4Q5; by sequence model)
- Anaeromyxobacter dehalogenans (strain 2CP-C): pgk, Phosphoglycerate kinase (Q2II25; by sequence model)
- Anaeromyxobacter dehalogenans (strain ATCC BAA-258 / DSM 21875 / 2CP-1): pgk, Phosphoglycerate kinase (B8JBD5; by sequence model)
- Anaeromyxobacter sp. (strain Fw109-5): pgk, Phosphoglycerate kinase (A7HCN7; by sequence model)
- Anaeromyxobacter sp. (strain K): pgk, Phosphoglycerate kinase (B4UEJ2; by sequence model)
- Anoxybacillus flavithermus (strain DSM 21510 / WK1): pgk, Phosphoglycerate kinase (B7GL27; by sequence model)
- Aplysia californica (California sea hare): PGK, Phosphoglycerate kinase (O61471; by similarity)
- Aquifex aeolicus (strain VF5): pgk, Phosphoglycerate kinase (O66519)
- Arabidopsis thaliana (Mouse-ear cress): At1g56190, Phosphoglycerate kinase 2, chloroplastic (P50318; by similarity); PGK1, Phosphoglycerate kinase 1, chloroplastic (Q9LD57; by similarity); PGK3, Phosphoglycerate kinase 3, cytosolic (Q9SAJ4; by similarity)
- Archaeoglobus fulgidus (strain ATCC 49558 / DSM 4304 / JCM 9628 / NBRC 100126 / VC-16): pgk, Phosphoglycerate kinase (O29119)
- Aromatoleum aromaticum (strain DSM 19018 / LMG 30748 / EbN1) (Azoarcus sp. (strain EbN1)): pgk, Phosphoglycerate kinase (Q5P7K8; by sequence model)
- Arthrobacter sp. (strain FB24): pgk, Phosphoglycerate kinase (A0JWP8; by sequence model)
- Aspergillus flavus (strain ATCC 200026 / FGSC A1120 / IAM 13836 / NRRL 3357 / JCM 12722 / SRRC 167): pgk1, Phosphoglycerate kinase (A0A7G5KET3; by similarity)
- Aspergillus nidulans (strain FGSC A4 / ATCC 38163 / CBS 112.46 / NRRL 194 / M139) (Emericella nidulans): pgkA, Phosphoglycerate kinase (P11977; by similarity)
- Aspergillus oryzae (strain ATCC 42149 / RIB 40) (Yellow koji mold): pgkA, Phosphoglycerate kinase (P41756; by similarity)
- Azoarcus olearius: pgk, Phosphoglycerate kinase (A1K9F0; by sequence model)
- Azorhizobium caulinodans (strain ATCC 43989 / DSM 5975 / JCM 20966 / LMG 6465 / NBRC 14845 / NCIMB 13405 / ORS 571): pgk, Phosphoglycerate kinase (A8IM75; by sequence model)
- Azotobacter vinelandii (strain DJ / ATCC BAA-1303): pgk, Phosphoglycerate kinase (C1DKE9; by sequence model)
- Bacillus anthracis: pgk, Phosphoglycerate kinase (Q81X75; by sequence model)
- Bacillus anthracis (strain A0248): pgk, Phosphoglycerate kinase (C3P0A6; by sequence model)
- Bacillus anthracis (strain CDC 684 / NRRL 3495): pgk, Phosphoglycerate kinase (C3LDI3; by sequence model)
- Bacillus cereus: Phosphoglycerate kinase (P83075)
- Bacillus cereus (strain 03BB102): pgk, Phosphoglycerate kinase (C1EZA3; by sequence model)
- Bacillus cereus (strain AH187): pgk, Phosphoglycerate kinase (B7HW55; by sequence model)
- Bacillus cereus (strain AH820): pgk, Phosphoglycerate kinase (B7JFG6; by sequence model)
- Bacillus cereus (strain ATCC 10987 / NRS 248): pgk, Phosphoglycerate kinase (P62409; by sequence model)
- Bacillus cereus (strain B4264): pgk, Phosphoglycerate kinase (B7HED5; by sequence model)
- Bacillus cereus (strain G9842): pgk, Phosphoglycerate kinase (B7IP23; by sequence model)
- Bacillus cereus (strain Q1): pgk, Phosphoglycerate kinase (B9J4M7; by sequence model)
- Bacillus cereus (strain ZK / E33L): pgk, Phosphoglycerate kinase (Q631L9; by sequence model)
- Bacillus cytotoxicus (strain DSM 22905 / CIP 110041 / 391-98 / NVH 391-98): pgk, Phosphoglycerate kinase (A7GUS0; by sequence model)
- Bacillus licheniformis (strain ATCC 14580 / DSM 13 / JCM 2505 / CCUG 7422 / NBRC 12200 / NCIMB 9375 / NCTC 10341 / NRRL NRS-1264 / Gibson 46): pgk, Phosphoglycerate kinase (Q65EM9; by sequence model)
- Bacillus mycoides (strain KBAB4) (Bacillus weihenstephanensis): pgk, Phosphoglycerate kinase (A9VQ51; by sequence model)
- Bacillus pumilus (strain SAFR-032): pgk, Phosphoglycerate kinase (A8FHJ3; by sequence model)
- Bacillus subtilis (strain 168): pgk, Phosphoglycerate kinase (P40924)
- Bacillus thuringiensis (strain Al Hakam): pgk, Phosphoglycerate kinase (A0RKS6; by sequence model)
- Bacillus thuringiensis subsp. konkukian (strain 97-27): pgk, Phosphoglycerate kinase (Q6HBF0; by sequence model)
- Bacteroides thetaiotaomicron (strain ATCC 29148 / DSM 2079 / JCM 5827 / CCUG 10774 / NCTC 10582 / VPI-5482 / E50): pgk, Phosphoglycerate kinase (Q8A753; by sequence model)
- Bartonella bacilliformis (strain ATCC 35685 / KC583 / Herrer 020/F12,63): pgk, Phosphoglycerate kinase (A1UR75; by sequence model)
- Bartonella henselae (strain ATCC 49882 / DSM 28221 / CCUG 30454 / Houston 1) (Rochalimaea henselae): pgk, Phosphoglycerate kinase (Q8L1Z8; by sequence model)
- Bartonella quintana (strain Toulouse) (Rochalimaea quintana): pgk, Phosphoglycerate kinase (Q6FYN4; by sequence model)
- Bartonella tribocorum (strain DSM 28219 / CCUG 45778 / CIP 105476 / IBS 506): pgk, Phosphoglycerate kinase (A9IYR6; by sequence model)
- Baumannia cicadellinicola subsp. Homalodisca coagulata: pgk, Phosphoglycerate kinase (Q1LSJ6; by sequence model)
- Bdellovibrio bacteriovorus (strain ATCC 15356 / DSM 50701 / NCIMB 9529 / HD100): pgk, Phosphoglycerate kinase (P62410; by sequence model)
- Beutenbergia cavernae (strain ATCC BAA-8 / DSM 12333 / CCUG 43141 / JCM 11478 / NBRC 16432 / NCIMB 13614 / HKI 0122): pgk, Phosphoglycerate kinase (C5BV35; by sequence model)
- Bifidobacterium adolescentis (strain ATCC 15703 / DSM 20083 / NCTC 11814 / E194a): pgk, Phosphoglycerate kinase (A1A1N3; by sequence model)
- Bifidobacterium longum (strain DJO10A): pgk, Phosphoglycerate kinase (B3DRV9; by sequence model)
- Bifidobacterium longum (strain NCC 2705): pgk, Phosphoglycerate kinase (Q8G6D6; by sequence model)
- Bifidobacterium longum subsp. infantis (strain ATCC 15697 / DSM 20088 / JCM 1222 / NCTC 11817 / S12): pgk, Phosphoglycerate kinase (B7GQU7; by sequence model)
- Blochmanniella floridana: pgk, Phosphoglycerate kinase (Q7VRG3; by sequence model)
- Blochmanniella pennsylvanica (strain BPEN): pgk, Phosphoglycerate kinase (Q493F0; by sequence model)
- Bordetella bronchiseptica (strain ATCC BAA-588 / NCTC 13252 / RB50) (Alcaligenes bronchisepticus): pgk, Phosphoglycerate kinase (Q7WMK9; by sequence model)
- Bordetella parapertussis (strain 12822 / ATCC BAA-587 / NCTC 13253): pgk, Phosphoglycerate kinase (Q7WB43; by sequence model)
- Bordetella pertussis (strain Tohama I / ATCC BAA-589 / NCTC 13251): pgk, Phosphoglycerate kinase (Q7VZB8; by sequence model)
- Borrelia duttonii (strain Ly): pgk, Phosphoglycerate kinase (B5RKV5; by sequence model)
- Borrelia garinii subsp. bavariensis (strain ATCC BAA-2496 / DSM 23469 / PBi) (Borreliella bavariensis): pgk, Phosphoglycerate kinase (Q662V8; by sequence model)
- Borrelia hermsii (strain HS1 / DAH): pgk, Phosphoglycerate kinase (B2S1P1; by sequence model)
- Borrelia recurrentis (strain A1): pgk, Phosphoglycerate kinase (B5RQN5; by sequence model)
- Borrelia turicatae (strain 91E135): pgk, Phosphoglycerate kinase (A1QYK6; by sequence model)
- Borreliella afzelii (strain PKo) (Borrelia afzelii): pgk, Phosphoglycerate kinase (Q0SPA9; by sequence model)
- Borreliella burgdorferi (strain ATCC 35210 / DSM 4680 / CIP 102532 / B31) (Borrelia burgdorferi): pgk, Phosphoglycerate kinase (Q59181)
- Borreliella burgdorferi (strain ZS7) (Borrelia burgdorferi): pgk, Phosphoglycerate kinase (B7J0Z2; by sequence model)
- Bos taurus (Bovine): PGK1, Phosphoglycerate kinase 1 (Q3T0P6; physiological direction left-to-right and right-to-left; by similarity)
- Bradyrhizobium diazoefficiens (strain JCM 10833 / BCRC 13528 / IAM 13628 / NBRC 14792 / USDA 110): pgk, Phosphoglycerate kinase (Q89U95; by sequence model)
- Brevibacillus brevis (strain 47 / JCM 6285 / NBRC 100599): pgk, Phosphoglycerate kinase (C0Z6L6; by sequence model)
- Brucella abortus biovar 1 (strain 9-941): pgk, Phosphoglycerate kinase (Q9L560; by sequence model)
- Brucella melitensis biotype 1 (strain ATCC 23456 / CCUG 17765 / NCTC 10094 / 16M): pgk, Phosphoglycerate kinase (Q8YIY0; by sequence model)
- Brucella suis biovar 1 (strain 1330): pgk, Phosphoglycerate kinase (Q8FYX8; by sequence model)
- Buchnera aphidicola subsp. Acyrthosiphon pisum (strain 5A): pgk, Phosphoglycerate kinase (B8D9M8; by sequence model)
- Buchnera aphidicola subsp. Acyrthosiphon pisum (strain APS) (Acyrthosiphon pisum symbiotic bacterium): pgk, Phosphoglycerate kinase (P57525)
- Buchnera aphidicola subsp. Acyrthosiphon pisum (strain Tuc7): pgk, Phosphoglycerate kinase (B8D7Y0; by sequence model)
- Buchnera aphidicola subsp. Baizongia pistaciae (strain Bp): pgk, Phosphoglycerate kinase (P59461; by sequence model)
- Buchnera aphidicola subsp. Schizaphis graminum (strain Sg): pgk, Phosphoglycerate kinase (Q8K9B3; by sequence model)
- Caenorhabditis elegans: pgk-1, Probable phosphoglycerate kinase (P91427; by similarity)
- Caldanaerobacter subterraneus subsp. tengcongensis (strain DSM 15242 / JCM 11007 / NBRC 100824 / MB4) (Thermoanaerobacter tengcongensis): pgk, Phosphoglycerate kinase (Q8R965; by sequence model)
- Campylobacter concisus (strain 13826): pgk, Phosphoglycerate kinase (A7ZEZ5; by sequence model)
- Campylobacter curvus (strain 525.92): pgk, Phosphoglycerate kinase (A7GWT1; by sequence model)
- Campylobacter fetus subsp. fetus (strain 82-40): pgk, Phosphoglycerate kinase (A0RQT4; by sequence model)
- Campylobacter hominis (strain ATCC BAA-381 / DSM 21671 / CCUG 45161 / LMG 19568 / NCTC 13146 / CH001A): pgk, Phosphoglycerate kinase (A7I1G1; by sequence model)
- Campylobacter jejuni (strain RM1221): pgk, Phosphoglycerate kinase (Q5HT15; by sequence model)
- Campylobacter jejuni subsp. doylei (strain ATCC BAA-1458 / RM4099 / 269.97): pgk, Phosphoglycerate kinase (A7H5C5; by sequence model)
- Campylobacter jejuni subsp. jejuni serotype O:2 (strain ATCC 700819 / NCTC 11168): pgk, Phosphoglycerate kinase (Q9PMQ5; by sequence model)
- Campylobacter jejuni subsp. jejuni serotype O:23/36 (strain 81-176): pgk, Phosphoglycerate kinase (A1W116; by sequence model)
- Campylobacter jejuni subsp. jejuni serotype O:6 (strain 81116 / NCTC 11828): pgk, Phosphoglycerate kinase (A8FN77; by sequence model)
- Campylobacter lari (strain RM2100 / D67 / ATCC BAA-1060): pgk, Phosphoglycerate kinase (B9KFD9; by sequence model)
- Candida albicans (strain SC5314 / ATCC MYA-2876) (Yeast): PGK1, Phosphoglycerate kinase (P46273; by similarity)
- Candida glabrata (strain ATCC 2001 / BCRC 20586 / JCM 3761 / NBRC 0622 / NRRL Y-65 / CBS 138) (Yeast) (Nakaseomyces glabratus): PGK1, Phosphoglycerate kinase (Q6FKY1; by similarity)
- Candida maltosa (Yeast): PGK1, Phosphoglycerate kinase (P41757; by similarity)
- Carboxydothermus hydrogenoformans (strain ATCC BAA-161 / DSM 6008 / Z-2901): pgk, Phosphoglycerate kinase (Q3AFD1; by sequence model)
- Caulobacter sp. (strain K31): pgk, Phosphoglycerate kinase (B0SUL9; by sequence model)
- Caulobacter vibrioides (strain ATCC 19089 / CIP 103742 / CB 15) (Caulobacter crescentus): pgk, Phosphoglycerate kinase (Q9A3F5; by sequence model)
- Caulobacter vibrioides (strain NA1000 / CB15N) (Caulobacter crescentus): pgk, Phosphoglycerate kinase (B8H4J9; by sequence model)
- Cellvibrio japonicus (strain Ueda107) (Pseudomonas fluorescens subsp. cellulosa): pgk, Phosphoglycerate kinase (B3PGF6; by sequence model)
- Cereibacter sphaeroides (strain ATCC 17023 / DSM 158 / JCM 6121 / CCUG 31486 / LMG 2827 / NBRC 12203 / NCIMB 8253 / ATH 2.4.1.) (Rhodobacter sphaeroides): pgk, Phosphoglycerate kinase (Q3J3I6; by sequence model)
- Cereibacter sphaeroides (strain ATCC 17025 / ATH 2.4.3) (Rhodobacter sphaeroides): pgk, Phosphoglycerate kinase (A4WRI4; by sequence model)
- Cereibacter sphaeroides (strain ATCC 17029 / ATH 2.4.9) (Rhodobacter sphaeroides): pgk, Phosphoglycerate kinase (A3PIU6; by sequence model)
- Cereibacter sphaeroides (strain KD131 / KCTC 12085) (Rhodobacter sphaeroides): pgk, Phosphoglycerate kinase (B9KQT7; by sequence model)
- Chelativorans sp. (strain BNC1): pgk, Phosphoglycerate kinase (Q11CR7; by sequence model)
- Chlamydia abortus (strain DSM 27085 / S26/3) (Chlamydophila abortus): pgk, Phosphoglycerate kinase (Q5L748; by sequence model)
- Chlamydia caviae (strain ATCC VR-813 / DSM 19441 / 03DC25 / GPIC) (Chlamydophila caviae): pgk, Phosphoglycerate kinase (Q824S8; by sequence model)
- Chlamydia felis (strain Fe/C-56) (Chlamydophila felis): pgk, Phosphoglycerate kinase (Q252S3; by sequence model)
- Chlamydia muridarum (strain MoPn / Nigg): pgk, Phosphoglycerate kinase (Q9PLN4)
- Chlamydia pneumoniae (Chlamydophila pneumoniae): pgk, Phosphoglycerate kinase (Q9Z7M5)
- Chlamydia trachomatis serovar A (strain ATCC VR-571B / DSM 19440 / HAR-13): pgk, Phosphoglycerate kinase (Q3KL01; by sequence model)
- Chlamydia trachomatis serovar D (strain ATCC VR-885 / DSM 19411 / UW-3/Cx): pgk, Phosphoglycerate kinase (P0CD78)
- Chlamydia trachomatis serovar L2 (strain ATCC VR-902B / DSM 19102 / 434/Bu): pgk, Phosphoglycerate kinase (B0B8R9; by sequence model)
- Chlamydia trachomatis serovar L2b (strain UCH-1/proctitis): pgk, Phosphoglycerate kinase (B0BAE8; by sequence model)
- Chlamydomonas reinhardtii (Chlamydomonas smithii): Phosphoglycerate kinase, chloroplastic (P41758; by similarity)
- Chlorobaculum parvum (strain DSM 263 / NCIMB 8327) (Chlorobium vibrioforme subsp. thiosulfatophilum): pgk, Phosphoglycerate kinase (B3QLX7; by sequence model)
- Chlorobaculum tepidum (strain ATCC 49652 / DSM 12025 / NBRC 103806 / TLS) (Chlorobium tepidum): pgk, Phosphoglycerate kinase (Q8KAE1; by sequence model)
- Chlorobium chlorochromatii (strain CaD3): pgk, Phosphoglycerate kinase (Q3ANU2; by sequence model)
- Chlorobium limicola (strain DSM 245 / NBRC 103803 / 6330): pgk, Phosphoglycerate kinase (B3EIM1; by sequence model)
- Chlorobium luteolum (strain DSM 273 / BCRC 81028 / 2530) (Pelodictyon luteolum): pgk, Phosphoglycerate kinase (Q3B116; by sequence model)
- Chlorobium phaeobacteroides (strain BS1): pgk, Phosphoglycerate kinase (B3EQD1; by sequence model)
- Chlorobium phaeobacteroides (strain DSM 266 / SMG 266 / 2430): pgk, Phosphoglycerate kinase (A1BJZ1; by sequence model)
- Chlorobium phaeovibrioides (strain DSM 265 / 1930) (Prosthecochloris vibrioformis (strain DSM 265)): pgk, Phosphoglycerate kinase (A4SH15; by sequence model)
- Chloroflexus aggregans (strain MD-66 / DSM 9485): pgk, Phosphoglycerate kinase (B8G4H3; by sequence model)
- Chloroflexus aurantiacus (strain ATCC 29364 / DSM 637 / Y-400-fl): pgk, Phosphoglycerate kinase (B9LM50; by sequence model)
- Chloroflexus aurantiacus (strain ATCC 29366 / DSM 635 / J-10-fl): pgk, Phosphoglycerate kinase (A9WKE4; by sequence model)
- Chloroherpeton thalassium (strain ATCC 35110 / GB-78): pgk, Phosphoglycerate kinase (B3QWD9; by sequence model)
- Chromobacterium violaceum (strain ATCC 12472 / DSM 30191 / JCM 1249 / CCUG 213 / NBRC 12614 / NCIMB 9131 / NCTC 9757 / MK): pgk, Phosphoglycerate kinase (Q7P1M4; by sequence model)
- Citrifermentans bemidjiense (strain ATCC BAA-1014 / DSM 16622 / JCM 12645 / Bem) (Geobacter bemidjiensis): pgk, Phosphoglycerate kinase (B5EF40; by sequence model)
- Clavibacter michiganensis subsp. michiganensis (strain NCPPB 382): pgk, Phosphoglycerate kinase (A5CRT6; by sequence model)
- Clavibacter sepedonicus (Clavibacter michiganensis subsp. sepedonicus): pgk, Phosphoglycerate kinase (B0REJ2; by sequence model)
- Clonorchis sinensis (Chinese liver fluke): PGK, Phosphoglycerate kinase (P50311; by similarity)
- Clostridioides difficile (strain 630) (Peptoclostridium difficile): pgk, Phosphoglycerate kinase (Q181T8; by sequence model)
- Clostridium acetobutylicum (strain ATCC 824 / DSM 792 / JCM 1419 / IAM 19013 / LMG 5710 / NBRC 13948 / NRRL B-527 / VKM B-1787 / 2291 / W): pgk, Phosphoglycerate kinase (O52632)
- Clostridium beijerinckii (strain ATCC 51743 / NCIMB 8052) (Clostridium acetobutylicum): pgk, Phosphoglycerate kinase (A6LR05; by sequence model)
- Clostridium botulinum (strain 657 / Type Ba4): pgk, Phosphoglycerate kinase (C3KYR4; by sequence model)
- Clostridium botulinum (strain ATCC 19397 / Type A): pgk, Phosphoglycerate kinase (A7FQN7; by sequence model)
- Clostridium botulinum (strain Alaska E43 / Type E3): pgk, Phosphoglycerate kinase (B2UY23; by sequence model)
- Clostridium botulinum (strain Eklund 17B / Type B): pgk, Phosphoglycerate kinase (B2TPX4; by sequence model)
- Clostridium botulinum (strain Hall / ATCC 3502 / NCTC 13319 / Type A): pgk, Phosphoglycerate kinase (A5HYC0; by sequence model)
- Clostridium botulinum (strain Kyoto / Type A2): pgk, Phosphoglycerate kinase (C1FQW3; by sequence model)
- Clostridium botulinum (strain Langeland / NCTC 10281 / Type F): pgk, Phosphoglycerate kinase (A7G9Y0; by sequence model)
- Clostridium botulinum (strain Loch Maree / Type A3): pgk, Phosphoglycerate kinase (B1KTJ5; by sequence model)
- Clostridium botulinum (strain Okra / Type B1): pgk, Phosphoglycerate kinase (B1IDB6; by sequence model)
- Clostridium kluyveri (strain ATCC 8527 / DSM 555 / NBRC 12016 / NCIMB 10680 / K1): pgk, Phosphoglycerate kinase (A5N2N8; by sequence model)
- Clostridium kluyveri (strain NBRC 12016): pgk, Phosphoglycerate kinase (B9E6B4; by sequence model)
- Clostridium novyi (strain NT): pgk, Phosphoglycerate kinase (A0PYP1; by sequence model)
- Clostridium pasteurianum: pgk, Putative phosphoglycerate kinase (P81346)
- Clostridium perfringens (strain 13 / Type A): pgk, Phosphoglycerate kinase (Q8XKU0; by sequence model)
- Clostridium perfringens (strain ATCC 13124 / DSM 756 / JCM 1290 / NCIMB 6125 / NCTC 8237 / Type A): pgk, Phosphoglycerate kinase (Q0TQY7; by sequence model)
- Clostridium perfringens (strain SM101 / Type A): pgk, Phosphoglycerate kinase (Q0STD5; by sequence model)
- Clostridium tetani (strain Massachusetts / E88): pgk, Phosphoglycerate kinase (Q898R3; by sequence model)
- Colwellia psychrerythraea (strain 34H / ATCC BAA-681) (Vibrio psychroerythus): pgk, Phosphoglycerate kinase (Q47XD4; by sequence model)
- Condylostoma magnum: PGK, Phosphoglycerate kinase (O00940; by similarity)
- Coprothermobacter proteolyticus (strain ATCC 35245 / DSM 5265 / OCM 4 / BT): pgk, Phosphoglycerate kinase (B5Y8I0; by sequence model)
- Corynebacterium aurimucosum (strain ATCC 700975 / DSM 44827 / CIP 107346 / CN-1) (Corynebacterium nigricans): pgk, Phosphoglycerate kinase (C3PG40; by sequence model)
- Corynebacterium diphtheriae (strain ATCC 700971 / NCTC 13129 / Biotype gravis): pgk, Phosphoglycerate kinase (P62411; by sequence model)
- Corynebacterium efficiens (strain DSM 44549 / YS-314 / AJ 12310 / JCM 11189 / NBRC 100395): pgk, Phosphoglycerate kinase (Q8FT66; by sequence model)
- Corynebacterium glutamicum (strain ATCC 13032 / DSM 20300 / JCM 1318 / BCRC 11384 / CCUG 27702 / LMG 3730 / NBRC 12168 / NCIMB 10025 / NRRL B-2784 / 534): pgk, Phosphoglycerate kinase (Q01655)
- Corynebacterium glutamicum (strain R): pgk, Phosphoglycerate kinase (A4QEG1; by sequence model)
- Corynebacterium jeikeium (strain K411): pgk, Phosphoglycerate kinase (Q4JVJ3; by sequence model)
- Corynebacterium kroppenstedtii (strain DSM 44385 / JCM 11950 / CIP 105744 / CCUG 35717): pgk, Phosphoglycerate kinase (C4LIR6; by sequence model)
- Corynebacterium urealyticum (strain ATCC 43042 / DSM 7109): pgk, Phosphoglycerate kinase (B1VDQ4; by sequence model)
- Coxiella burnetii (strain RSA 493 / Nine Mile phase I): pgk, Phosphoglycerate kinase (Q83AU6; by sequence model)
- Cricetulus griseus (Chinese hamster) (Cricetulus barabensis griseus): PGK1, Phosphoglycerate kinase 1 (P50310; physiological direction left-to-right and right-to-left; by similarity)
- Crithidia fasciculata: PGKB, Phosphoglycerate kinase, cytosolic (P08966; by similarity); PGKC, Phosphoglycerate kinase, glycosomal (P08967; by similarity); PGKA, Phosphoglycerate kinase, glycosomal (P25055; by similarity)
- Cronobacter sakazakii (strain ATCC BAA-894) (Enterobacter sakazakii): pgk, Phosphoglycerate kinase (A7MJQ4; by sequence model)
- Cupriavidus necator (strain ATCC 17699 / DSM 428 / KCTC 22496 / NCIMB 10442 / H16 / Stanier 337) (Ralstonia eutropha): cbbKC, Phosphoglycerate kinase, chromosomal (P50319); cbbKP, Phosphoglycerate kinase, plasmid (P50320)
- Cutibacterium acnes (strain DSM 16379 / KPA171202) (Propionibacterium acnes): pgk, Phosphoglycerate kinase (Q6A9J3; by sequence model)
- Cyanothece sp. (strain PCC 7425 / ATCC 29141): pgk, Phosphoglycerate kinase (B8HXQ5; by sequence model)
- Debaryomyces hansenii (strain ATCC 36239 / CBS 767 / BCRC 21394 / JCM 1990 / NBRC 0083 / IGC 2968) (Yeast) (Torulaspora hansenii): PGK1, Phosphoglycerate kinase (Q6BLA0; by similarity)
- Dechloromonas aromatica (strain RCB): pgk, Phosphoglycerate kinase (Q47A08; by sequence model)
- Deinococcus deserti (strain DSM 17065 / CIP 109153 / LMG 22923 / VCD115): pgk, Phosphoglycerate kinase (C1CV29; by sequence model)
- Deinococcus geothermalis (strain DSM 11300 / CIP 105573 / AG-3a): pgk, Phosphoglycerate kinase (Q1IZA3; by sequence model)
- Deinococcus radiodurans (strain ATCC 13939 / DSM 20539 / JCM 16871 / CCUG 27074 / LMG 4051 / NBRC 15346 / NCIMB 9279 / VKM B-1422 / R1): pgk, Phosphoglycerate kinase (Q9RUP2; by sequence model)
- Desulfatibacillum aliphaticivorans: pgk, Phosphoglycerate kinase (B8FJP4; by sequence model)
- Desulforapulum autotrophicum (strain ATCC 43914 / DSM 3382 / VKM B-1955 / HRM2) (Desulfobacterium autotrophicum): pgk, Phosphoglycerate kinase (C0Q9Z7; by sequence model)
- Desulforudis audaxviator (strain MP104C): pgk, Phosphoglycerate kinase (B1I0X7; by sequence model)
- Desulfosudis oleivorans (strain DSM 6200 / JCM 39069 / Hxd3) (Desulfococcus oleovorans): pgk, Phosphoglycerate kinase (A8ZUS4; by sequence model)
- Desulfotalea psychrophila (strain LSv54 / DSM 12343): pgk, Phosphoglycerate kinase (Q6AS45; by sequence model)
- Desulfovibrio desulfuricans (strain ATCC 27774 / DSM 6949 / MB): pgk, Phosphoglycerate kinase (B8J4D3; by sequence model)
- Dictyoglomus thermophilum (strain ATCC 35947 / DSM 3960 / H-6-12): pgk, Phosphoglycerate kinase (B5YE95; by sequence model)
- Dictyoglomus turgidum (strain DSM 6724 / Z-1310): pgk, Phosphoglycerate kinase (B8E2D3; by sequence model)
- Dictyostelium discoideum (Social amoeba): pgkA, Phosphoglycerate kinase (Q9GPM4; by similarity)
- Dinoroseobacter shibae (strain DSM 16493 / NCIMB 14021 / DFL 12): pgk, Phosphoglycerate kinase (A8LQM4; by sequence model)
- Drosophila melanogaster (Fruit fly): Pgk, Phosphoglycerate kinase (Q01604; by similarity)
- Ectopseudomonas mendocina (strain ymp) (Pseudomonas mendocina): pgk, Phosphoglycerate kinase (A4XPG4; by sequence model)
- Elusimicrobium minutum (strain Pei191): pgk, Phosphoglycerate kinase (B2KC44; by sequence model)
- Enterobacter sp. (strain 638): pgk, Phosphoglycerate kinase (A4WE71; by sequence model)
- Enterococcus faecalis (strain ATCC 700802 / V583): pgk, Phosphoglycerate kinase (Q833I9; by sequence model)
- Equus caballus (Horse): PGK1, Phosphoglycerate kinase 1 (P00559; physiological direction left-to-right and right-to-left; by similarity); PGK2, Phosphoglycerate kinase 2 (Q8MIF7; physiological direction left-to-right and right-to-left; by similarity)
- Eremothecium gossypii (strain ATCC 10895 / CBS 109.51 / FGSC 9923 / NRRL Y-1056) (Yeast) (Ashbya gossypii): PGK1, Phosphoglycerate kinase (Q757Q0; by similarity)
- Erwinia tasmaniensis (strain DSM 17950 / CFBP 7177 / CIP 109463 / NCPPB 4357 / Et1/99): pgk, Phosphoglycerate kinase (B2VF23; by sequence model)
- Escherichia coli (strain ATCC 8739 / DSM 1576 / NBRC 3972 / NCIMB 8545 / WDCM 00012 / Crooks): pgk, Phosphoglycerate kinase (B1IT77; by sequence model)
- Escherichia coli (strain K12): pgk, Phosphoglycerate kinase (P0A799)
- Escherichia coli O139:H28 (strain E24377A / ETEC): pgk, Phosphoglycerate kinase (A7ZR34; by sequence model)
- Escherichia coli O157:H7: pgk, Phosphoglycerate kinase (Q8XD03)
- Escherichia coli O1:K1 / APEC: pgk, Phosphoglycerate kinase (A1AFB0; by sequence model)
- Escherichia coli O6:H1 (strain CFT073 / ATCC 700928 / UPEC): pgk, Phosphoglycerate kinase (P0A7A0)
- Escherichia coli O6:K15:H31 (strain 536 / UPEC): pgk, Phosphoglycerate kinase (Q0TDT0; by sequence model)
- Escherichia coli O9:H4 (strain HS): pgk, Phosphoglycerate kinase (A8A466; by sequence model)
- Euplotes crassus: PGK, Phosphoglycerate kinase (O02608; by similarity)
- Exiguobacterium artemiae (strain DSM 17290 / CCUG 55495 / CIP 109462 / JCM 13490 / 255-15) (Exiguobacterium sibiricum): pgk, Phosphoglycerate kinase (B1YLE1; by sequence model)
